Caption: KIF3AC stepping cycle and computational scheme.A, the cycle begins when one motor domain associates with the MT (E0A–E1A or E0C–E1C). Note that the KIF3A head is colored red and KIF3C blue. On MT association, ADP is released from the MT-interacting head, and ATP binds to the vacant nucleotide-binding site (E0A–E2A or E0C–E2C). Neck-linker docking results in a series of structural transitions where the tethered trailing head moves forward 16 nm, associates with the MT, and releases ADP (E2A–E4A or E2C–E4C). The ATP on the rear head is subsequently hydrolyzed, which is followed by coupled phosphate release from the active site and motor head dissociation (E4A–E1C or E4C–E1A). B, the computational scheme consists of five different intermediates. Either KIF3A or KIF3C motor head associates with the MT (states 1 and 3, respectively). ATP binds to the KIF3A (state 2) or KIF3C (state 4). The steps after ATP binding, which are collapsed in this model, consist of the motor undergoing a series of transitions that include neck-linker docking, forward movement, and MT association of the trailing head, followed by ADP release. Subsequently, ATP hydrolysis occurs followed by phosphate release with dissociation of the new trailing head (transitions 2-3 for the KIF3A pathway and transitions 4-1 for the KIF3C pathway). The kinesin can then bind another ATP molecule to undergo another turnover of ATP, or alternatively, phosphate release can result in detachment of the dimer from the MT (state 5). The rate constants associated with these steps in the cycle are defined in . MT, microtubule.
Paper: KIF3A accelerates KIF3C within the kinesin-2 heterodimer to generate symmetrical phosphate release rates for each processive step. Sean M. Quinn, et al. J Biol Chem. 2021;296:100020. PMC7948976, F1
Pathway figure: KIF3AC stepping cycle and computational scheme.A, the cycle begins when one motor domain associates with the MT (E0A–E1A or E0C–E1C)
